Phospholipid metabolism in Kosmotoga olearia (strain ATCC BAA-1733 / DSM 21960 / TBF 19.5.1)

Class: Lipid metabolism

Member: Glycerol-3-phosphate acyltransferase, gene plsY (Kole_0216), UniProt C5CIV2, EC 2.3.1.275
  an acyl phosphate + sn-glycerol 3-phosphate = a 1-acyl-sn-glycero-3-phosphate + phosphate [RHEA:34075]
  Location: Cell inner membrane; Multi-pass membrane protein
  Evidence for the pathway: by sequence model
